phospholipase A2 (group IB) (EC 3.1.1.4): catalytic mechanism

PLA2 catalyses the hydroylsis of the 2-acyl ester of 1,2-diacylphosphatides. Two forms of PLA2 are known: the small secretory PLA2s which are amphipathic molecules usually found associated with lipid membranes, and the larger cytosolic forms. This annotation is for the small secretory form. Secretory PLA2s form part of the neurotoxic component of many snake and bee venoms due to its ability to block acetylcholine release. Secretory PLA2s have been divided into 3 main groups: I, II, and III. Class I (present in some snake venoms and in mammalian exocrine pancrease) and II (present in some snake venoms and also broadly distributed among a variety of mammalian cell types) are closely related to each other. The class III enzymes (including venom enzymes from the honeybee and the Gila monster) appear to form a separate divergent group though their active site and mechanism is similar. The key catalytic histidine and aspartate are in very similar orientations however the residues making up the rest of the hydrogen bond network are not conserved spatially.
Reference protein: Phospholipase A2, major isoenzyme, PLA2G1B (P00592) of Sus scrofa (Pig)
Reaction: 1,2-diacyl-sn-glycero-3-phosphocholine (CHEBI:57643) + water (CHEBI:15377) => 1-O-acyl-sn-glycero-3-phosphocholine (CHEBI:58168) + fatty acid anion (CHEBI:28868) + hydron (CHEBI:15378)

Catalytic residues:
- Gly52 (Gly30 in PDB 1l8s chain B, CATH 1.20.90.10), main-N: electrostatic stabiliser, hydrogen bond donor
- Asp71 (Asp49 in PDB 1l8s chain B, CATH 1.20.90.10): metal ligand
- Tyr95 (Tyr73 in PDB 1l8s chain B, CATH 1.20.90.10): electrostatic stabiliser, hydrogen bond donor
- Tyr74 (Tyr52 in PDB 1l8s chain B, CATH 1.20.90.10): electrostatic stabiliser, hydrogen bond donor
- Asp121 (Asp99 in PDB 1l8s chain B, CATH 1.20.90.10): electrostatic stabiliser, hydrogen bond acceptor
- His70 (His48 in PDB 1l8s chain B, CATH 1.20.90.10): electrostatic stabiliser, hydrogen bond acceptor, hydrogen bond donor, proton acceptor, proton donor
- Gly52 (Gly30 in PDB 1l8s chain B, CATH 1.20.90.10), main-C: metal ligand
- Tyr50 (Tyr28 in PDB 1l8s chain B, CATH 1.20.90.10), main-C: metal ligand
- Gly54 (Gly32 in PDB 1l8s chain B, CATH 1.20.90.10), main-C: metal ligand

Mechanism proposal 1 (rating 3 of 3): A standard numbering system exists for class I and class II enzymes; in this system the catalytic residues are Gly 30, His 48, and Asp 99. The reaction involves attack by a water molecule on the ester carbonyl to give a tetrahedral intermediate which then collapses with loss of the alcoholate leaving group. A Ca(II) ion and the backbone NH of Gly 30 form an oxyanion hole to stabilise negative charge on the tetrahedral intermediate. There has been some debate however on exactly how the nucleophilic water molecule is activated, see references PMID:11749391 or PMID:12501175 for a discussion. In one proposed mechanism, His 47 deprotonates the attacking water molecule and later protonates the departing alcoholate leaving group. Asp 99 functions to modify the pKa of His 48 as in the serine proteases. A second proposed mechanism involves two water molecules at the active site. One of these (w6) deprotonates the other (w5) and is itself deprotonated by His 48, while w5 attacks the ester carbonyl. The departing alcoholate leaving group is protonated by w6 which is itself reprotonated by His 48. In this second proposed mechanism, which has been used for this annotation, the Ca2+ ion coordinates w5 and lowers its pKa as well as stabilising the tetrahedral intermediate. The existence of a second Ca(II) ion in stabilising the tetrahedral intermediate has also been proposed, see references PMID:8203286 and PMID:1201175. This is suggested to interact with the amide oxygen of the peptide bond between residue 29 and Gly 30, hyperpolarising this peptide bond and so increasing oxyanion stabilisation by the NH group of Gly 30. However some sPLA2 enzymes do not seem to contain this second calcium ion or even a potential coordination site for it.
Step 1. His48 deprotonates water which initiates a nucleophilic attack on the carbonyl carbon of the substrate in an addition reaction.
Step 2. The oxyanion collapses, eliminating the phosphocholine which deprotonates His48.
Chemical components: bimolecular nucleophilic addition, intermediate terminated, overall product formed, native state of enzyme regenerated, unimolecular elimination by the conjugate base, intermediate collapse, overall reactant used, intermediate formation, proton transfer
References: Structures of two novel crystal forms of Naja naja naja phospholipase A2 lacking Ca2+ reveal trimeric packing (PMID:9636712); High-Resolution X-ray Crystallography Reveals Precise Binding Interactions between Human Nonpancreatic Secreted Phospholipase A2and a Highly Potent Inhibitor (FPL67047XX) (PMID:8831753); Crystal Structure of Phospholipase A2Complex with the Hydrolysis Products of Platelet Activating Factor: Equilibrium Binding of Fatty Acid and Lysophospholipid-Ether at the Active Site May Be Mutually Exclusive†,‡ (PMID:12475227); Structure and Catalytic Mechanism of Secretory Phospholipases A2 (PMID:8154374); The Crystal Structure of the H48Q Active Site Mutant of Human Group IIA Secreted Phospholipase A2at 1.5 Å Resolution Provides an Insight into the Catalytic Mechanism†,‡ (PMID:12501175); Structure of a snake venom phospholipase A2 modified by p-bromo-phenacyl-bromide (PMID:9663694); Interfacial Enzymology: The Secreted Phospholipase A2-Paradigm (PMID:11749391); Phospholipase A2Engineering. Structural and Functional Roles of the Highly Conserved Active Site Residue Aspartate-99† (PMID:9115986); doi:10.1016/s1388-1981(99)00156-0; Molecular Basis of Phospholipase A2 Activity toward Phospholipids with sn-1 Substitutions (PMID:17827229); doi:10.1016/s0022-2836(03)00512-6; Crystal Structure of the Complex of Bovine Pancreatic Phospholipase A2with the Inhibitor 1-Hexadecyl-3-(trifluoroethyl)-sn-glycero-2-phosphomethanol†,‡ (PMID:9369492); Crystal structure of bee-venom phospholipase A2 in a complex with a transition-state analogue (PMID:2274788); Suggestive evidence for the involvement of the second calcium and surface loop in interfacial binding: monoclinic and trigonal crystal structures of a quadruple mutant of phospholipase A2 (PMID:16790927); Favored Reaction Mechanism of Calcium-Dependent Phospholipase A2. Insights from Density Functional Exploration (PMID:20718411); Secretory Phospholipase A2Activity toward Diverse Substrates (PMID:21561115); The structural and functional roles of calcium ion in secretory phospholipases A2. (PMID:8203286)
